A human gene variant entry

Variations
  mutaitons; OmimVar: 608532

Networks
  Chromosome cohesion and segregation (nt06512)

Diseases
  Khan-Khan-Katsanis syndrome (H02707)

Name of this variant: NCAPG2 mutation
KEGG variant 54892v1, Homo sapiens
Type: Loss of function
Gene: NCAPG2  condensin-2 complex subunit G2 isoform a

References
  Khan TN et al. Mutations in NCAPG2 Cause a Severe Neurodevelopmental Syndrome that Expands the Phenotypic Spectrum of Condensinopathies. Am J Hum Genet 104:94-111 (2019) PMID:30609410
